TOMM20P4 (Homo sapiens): relations recorded in Comparative Toxicogenomics Database

TOMM20P4 is affected by methylparaben [PMID 31745603].